Ortholog: putative membrane protein
KEGG ortholog K08972

Functional classification
- KEGG Orthology (KO) > Not Included in Pathway or Brite > Poorly characterized > General function prediction only

Genes in model organisms
- Bacillus subtilis subsp. subtilis 168: yvlD
- Mycobacterium tuberculosis H37Rv: Rv1903
- Synechocystis sp. PCC 6803: slr0284

Cross-references
- COG: COG1950
